Pathway figure: Biosynthetic pathway for serotonin and its key transformation products in plants
Paper: Role of Neurotransmitters (Biomediators) in Plant Responses to Stress. Zahra Dehghanian, et al. Plants (Basel). 2024 Nov;13(22). PMC11597453, F7

Caption: Biosynthetic pathway for serotonin and its key transformation products in plants. HCAA, hydroxycinnamic acid amide; T-5-H, tryptamine-5-hydroxylase; TDC, tryptophan decarboxylase (Adapted from Erland and Saxena [251])
